AT4G13050, oleoyl-acyl carrier protein thioesterase 2 (Arabidopsis thaliana)
============================================================

Lipid-related gene in the LIPID MAPS Proteome Database (LMP010706). Gene ID 826919. UniProt Q9SV64.

Synonyms: F25G13.140; F25G13_140
Alternate names: oleoyl-acyl carrier protein thioesterase 2
EC Number: 3.1.2.14
Catalytic Activity: Oleoyl-[acyl-carrier-protein] + H(2)O = [acyl- carrier-protein] + oleate.
Function: Plays an essential role in chain termination during de novo fatty acid synthesis. Possesses high thioesterase activity for oleoyl-ACP versus other acyl-ACPs. {ECO:0000269 PubMed:22002626}.
Similarity: Belongs to the acyl-ACP thioesterase family. {ECO:0000305}.
Subcellular Location: Plastid, chloroplast {ECO:0000305}.
KEGG pathways: Fatty acid biosynthesis
BioCyc pathways: palmitate biosynthesis II (bacteria and plants); palmitoleate biosynthesis II; stearate biosynthesis II (bacteria and plants)
GO function: myristoyl-[acyl-carrier-protein] hydrolase activity (IEA); oleoyl-[acyl-carrier-protein] hydrolase activity (IEA); palmitoyl-[acyl-carrier-protein] hydrolase activity (IEA)
GO process: fatty acid biosynthetic process (IGI)
GO component: chloroplast (IEA)
Domains: Acyl-ACP thioesterase; HotDog domain